Organism: Mycobacterium sp. (strain MCS)

Sub-pathway: D-glyceraldehyde 3-phosphate from glycerone phosphate
Step 1 of 1: Triosephosphate isomerase, gene tpiA (Mmcs_2406), UniProt Q1B9C0, EC 5.3.1.1
  D-glyceraldehyde 3-phosphate = dihydroxyacetone phosphate [RHEA:18585]
  Location: Cytoplasm
  Evidence for the pathway: by sequence model

Sub-pathway: pyruvate from D-glyceraldehyde 3-phosphate
Step 2 of 5: Phosphoglycerate kinase, gene pgk (Mmcs_2405), UniProt Q1B9C1, EC 2.7.2.3
  (2R)-3-phosphoglycerate + ATP = (2R)-3-phospho-glyceroyl phosphate + ADP [RHEA:14801]
  Location: Cytoplasm
  Evidence for the pathway: by sequence model
Step 4 of 5: Enolase, gene eno (Mmcs_4240), UniProt Q1B439, EC 4.2.1.11
  (2R)-2-phosphoglycerate = phosphoenolpyruvate + H2O [RHEA:10164]
  Cofactors: Mg(2+)
  Location: Cytoplasm. Secreted. Cell surface
  Function: Catalyzes the reversible conversion of 2-phosphoglycerate (2-PG) into phosphoenolpyruvate (PEP). It is essential for the degradation of carbohydrates via glycolysis.
  Evidence for the pathway: by sequence model

Pathway: glycolysis (carbohydrate degradation) in Mycobacterium sp. (strain MCS).
